Phosphoadenylate 3'-nucleotidase

Organism: Danio rerio

Subunits:
Bisphosphate nucleotidase 1 (bpnt1, UniProt Q6DHR4), EC 3.1.3.7
Inositol monophosphatase 3 (impad1, UniProt Q2YDR3), EC 3.1.3.25; 3.1.3.7

Reactions catalysed:
Phosphoadenosine phosphosulfate + Water => Adenosine phosphosulfate + Phosphate